A biochemical reaction

Equation
L-Tryptophan + Oxygen <=> alpha,beta-Didehydrotryptophan + Hydrogen peroxide

Compounds
Oxygen (C00007, O2)
Hydrogen peroxide (C00027, H2O2)
L-Tryptophan (C00078, C11H12N2O2)
alpha,beta-Didehydrotryptophan (C06732, C11H10N2O2)

Substrate-product pairs
L-Tryptophan / alpha,beta-Didehydrotryptophan (RC01328)
Oxygen / Hydrogen peroxide (RC02755)

This reaction is L-tryptophan:oxygen alpha,beta-oxidoreductase.
KEGG reaction R05317

Enzymes
1.4.3.18 Deleted entry (EC 1.3.3.10)

Cross-references
RHEA: 19904
